Reaction: sucrose (MNXM1104180) + a (1->6)-alpha-D-glucan (MNXM6038) = D-fructose (MNXM1363862) + a (1->6)-alpha-glucan containing a (1->3)-alpha-D-glucose branch (MNXM743787)
Mass and charge balanced.

The same reaction in each source database:
- MetaCyc: sucrose + a (1->6)-alpha-D-glucan => D-fructofuranose + a (1->6)-alpha-glucan containing a (1->3)-alpha-D-glucose branch

Names: sucrose--1,6-alpha-glucan 3(6)-alpha-glucosyltransferase; alpha-(1->3) branching sucrase
EC numbers: 2.4.1.125 (sucrose--1,6-alpha-glucan 3(6)-alpha-glucosyltransferase); 2.4.1.362 (alpha-(1->3) branching sucrase)
Source identifiers: MetaCyc RXN-20158
MetaNetX MNXR164626
